Pathway figure: Altered arginine metabolism in hemolysis: a path to pulmonary dysfunction
Paper: Arginase and Arginine Dysregulation in Asthma. Renée C. Benson, et al. J Allergy (Cairo). 2011;2011:736319. PMC3124954, F1
Possible Homo sapiens genes, matched automatically to the figure's text: NOS2, NOS3, GSTM1, NOS1

Caption: Altered arginine metabolism in hemolysis: a path to pulmonary dysfunction. Dietary glutamine serves as a precursor for the de novo production of arginine through the citrulline-arginine pathway. Arginine is synthesized endogenously from citrulline primarily via the intestinal-renal axis. Arginase and nitric oxide synthase (NOS) compete for arginine, their common substrate. In sickle cell disease (SCD) and thalassemia, bioavailability of arginine and NO are decreased by several mechanisms linked to hemolysis. The release of erythrocyte arginase during hemolysis increases plasma arginase levels and shifts arginine metabolism towards ornithine production, limiting the amount of substrate available for NO production. The bioavailability of arginine is further diminished by increased ornithine levels because ornithine and arginine compete for the same transporter system for cellular uptake. Despite an increase in NOS, NO bioavailability is low due to low substrate availability, NO scavenging by cell-free hemoglobin released during hemolysis, and through reactions with free radicals such as superoxide and other reactive NO species. Superoxide is elevated in SCD due to low superoxide dismutase activity, high xanthine oxidase activity, and potentially as a result of uncoupled NOS in an environment of low arginine and/or tetrahydrobiopterin concentration or insufficient NADPH. Endothelial dysfunction resulting from NO depletion and increased levels of the downstream products of ornithine metabolism (polyamines and proline) likely contribute to the pathogenesis of lung injury, pulmonary hypertension, and asthma in SCD. This model has implications for all hemolytic processes as well as pulmonary diseases associated with excess arginase production. This novel disease paradigm is now recognized as an important mechanism in the pathophysiology of SCD and thalassemia. Abnormal arginase activity emerges as a recurrent theme in the pathogenesis of a growing number of diverse pulmonary disorders. Regardless of the initiating trigger, excess arginase activity represents a common pathway in the pathogenesis of asthma and pulmonary hypertension, reproduced with permission from the American Society of Hematology [].
